varespladib
Naja atra, Comparative Toxicogenomics Database, MeSH C117948

Effects on cell and tissue processes:
- varespladib results in decreased phospholipase A2 activity (PMID 27571102)
